B3GAT3 (HGNC:923)
Organism: Homo sapiens
Type: Gene Ontology causal activity model
Gene products: B3GAT3

Activities:
1. galactosylgalactosylxylosylprotein 3-beta-glucuronosyltransferase activity, enabled by B3GAT3 [direct assay, mutant phenotype: PMID 21763480, PMID 9506957]
   occurs in: cis-Golgi network [PMID 21763480]